EC 2.3.1.43: phosphatidylcholine-sterol O-acyltransferase (BRENDA) (part 4 of 5)
Reaction: phosphatidylcholine + a sterol = 1-acylglycerophosphocholine + a sterol ester

Subbaiah, P.V.; Jiang, X.C.; Belikova, N.A.; Aizezi, B.; Huang, Z.H.; Reardon, C.A. Regulation of plasma cholesterol esterification by sphingomyelin: Effect of physiological variations of plasma sphingomyelin on lecithin-cholesterol acyltransferase activity (2012), Biochim. Biophys. Acta, 1821, 908-913.
Organisms: Mus musculus
Substrates and products: for the endogenous assay, the plasma sample is equilibrated with human serum albumin-3H cholesterol emulsion; for the exogenous substrate assay, proteoliposomes containing 14C-labeled cholesterol, egg PC, and apo AI at molar ratios of 15:300:1 are prepared. Plasma sample is incubated with proteoliposome substrate
Specific activity: serine palmitoyltransferase deficient mice, and sphingomyelin synthase deficient mice, both of which have below normal sphingomyelin (SM)/phosphatidylcholine (PC) ratios, show significantly elevated LCAT activities when assayed with the endogenous substrates. LDL receptor knockout mice, and apo E knockout mice, both of which have high SM/PC ratios, have reduced LCAT activities
Function: malfunction (serine palmitoyltransferase deficient mice, and sphingomyelin synthase deficient mice, both of which have below normal sphingomyelin (SM)/phosphatidylcholine (PC) ratios, show significantly elevated LCAT activities when assayed with the endogenous substrates. LDL receptor knockout mice, and apo E knockout mice, both of which have high SM/PC ratios, have reduced LCAT activities)
Source tissue: blood plasma
Temperature optimum: 37 °C (assay at)
Names used: LCAT; lecithin/cholesterol acyltransferase

Karavia, E.; Papachristou, D.; Kotsikogianni, I.; Triantafyllidou, I.; Kypreos, K. Lecithin/cholesterol acyltransferase modulates diet-induced hepatic deposition of triglycerides in mice (2013), J. Nutr. Biochem., 24, 567-577.
Organisms: Mus musculus
Function: malfunction deficiency in LCAT sensitizes mice to diet-induced hepatic deposition of triglycerides and alterations in hepatic histology and architecture. Mechanistic analysis indicate that this is due to enhanced intestinal absorption of dietary triglycerides, accelerated clearance of postprandial triglycerides from the circulation and reduced rate of hepatic triglyceride secretion. Ectopic expression of human LCAT by gene transfer in LCAT-/- mice fed a Western-type diet for 12 weeks result in a significant reduction in their hepatic triglyceride content and a great improvement of hepatic histology and architecture
Names used: LCAT; lecithin/cholesterol acyltransferase

Chen, Z.; Wang, S.P.; Krsmanovic, M.L.; Castro-Perez, J.; Gagen, K.; Mendoza, V.; Rosa, R.; Shah, V.; He, T.; Stout, S.J.; Geoghagen, N.S.; Lee, S.H.; McLaren, D.G.; Wang, L.; Roddy, T.P.; Plump, A.S.; Hubbard, B.K.; Sinz, C.J.; Johns, D.G. Small molecule activation of lecithin cholesterol acyltransferase modulates lipoprotein metabolism in mice and hamsters (2012), Metab. Clin. Exp., 61, 470-481.
Organisms: Cricetidae, Homo sapiens, Macaca mulatta, Mus musculus
Substrates and products: phosphatidylcholine + cholesterol -> 1-acylglycerophosphocholine + cholesteryl ester (proteoliposome substrates) [Mus musculus, Homo sapiens, Macaca mulatta, Cricetidae]
Activators (+): 3-{[5-(ethylsulfanyl)-1,3,4-thiadiazol-2-yl]sulfanyl}pyrazine-2-carbonitrile (compound activates plasma LCAT from multiple species in vitro) [Mus musculus, Homo sapiens, Macaca mulatta, Cricetidae]
Source tissue: blood plasma [Mus musculus, Homo sapiens, Macaca mulatta, Cricetidae]
Temperature optimum: 37 °C (assay at) [Mus musculus, Homo sapiens, Macaca mulatta, Cricetidae]
Names used: LCAT [Mus musculus, Homo sapiens, Macaca mulatta, Cricetidae]; lecithin/cholesterol acyltransferase [Mus musculus, Homo sapiens, Macaca mulatta, Cricetidae]

Homan, R.; Esmaeil, N.; Mendelsohn, L.; Kato, G.J. A fluorescence method to detect and quantitate sterol esterification by lecithin:cholesterol acyltransferase (2013), Anal. Biochem., 441, 80-86.
Organisms: Homo sapiens
Protein: LCAT (P04180) (gene lcat)
Natural substrates and products: phosphatidylcholine + a sterol -> 1-acylglycerophosphocholine + a sterol ester
Substrates and products: 1-palmitoyl-2-oleoyl-sn-glycero-3-phosphocholine + dehydroergosterol -> 1-palmitoyl-glycerophosphocholine + dehydroergosterol 3-O-oleoyl ester (dehydroergosterol is a naturally occurring fluorescent sterol, that is esterified by enzyme LCAT, although at a slower rate than esterification of cholesterol, assay method development, overview); development and evaluation of a simple but sensitive fluorescence assay method to accurately detect the esterification activity of lecithin:cholesterol acyltransferase, with the potential of the activity assay to be used as a screening test and clinical study tool. An amphiphilic peptide in place of apolipoprotein A-I is used as the lipid emulsifier and enzyme LCAT activator
Activators (+): apolipoprotein A-I; LCAT activating peptide LAP642 (an amphiphilic peptide in place of apolipoprotein A-I is used as the lipid emulsifier and enzyme LCAT activator. The peptide forms stable complexes with phosphatidylcholine and sterol that react suitably well with enzyme LCAT, Km is 0.006 mM)
Inhibitors (-): persons with normal LCAT alleles are also reported to experience reductions in LCAT activity in conjunction with certain diseases including coronary artery disease, diabetes, kidney disease, rheumatoid arthritis, and anemia
KM: Michaelis-Menten kinetics; 0.003 mM for dehydroergosterol (recombinant enzyme, pH 7.4, 37°C); 0.027 mM for 1-palmitoyl-2-oleoyl-sn-glycero-3-phosphocholine (recombinant enzyme, pH 7.4, 37°C)
Specific activity: 0.217 µmol/min/mg (purified recombinant enzyme, pH 7.4, 37°C, substrates are 1-palmitoyl-2-oleoyl-sn-glycero-3-phosphocholine and dehydroergosterol); 0.867 µmol/min/mg (purified recombinant enzyme, pH 7.4, 37°C, substrates are 1-palmitoyl-2-oleoyl-sn-glycero-3-phosphocholine and cholesterol)
Function: malfunction (reduced enzyme activity occurs in the sickle cell disease. Deleterious mutations in both alleles of the LCAT gene result in fish eye disease when partial LCAT activity remains and familial LCAT deficiency when LCAT activity is essentially absent. Persons with fish eye disease have low levels of HDL cholesterol and develop lipid-rich, corneal opacities. Those with familial LCAT deficiency are hypocholesterolemic with very low HDL cholesterol levels, exhibit corneal opacities and, in addition, develop anemia and kidney disease typified by fatty deposits in the glomeruli. Persons with normal LCAT alleles are also reported to experience reductions in LCAT activity in conjunction with certain diseases including coronary artery disease, diabetes, kidney disease, rheumatoid arthritis, and anemia); metabolism (the enzyme circulates in plasma, predominantly in association with high-density lipoproteins (HDL) where its principal mechanism of action is the transacylation of a fatty acid from phosphatidylcholine within HDL to cholesterol within the same HDL to form cholesteryl ester. The cholesteryl ester product accumulates in the HDL interior until it is cleared by hepatic lipoprotein receptors, either directly through selective cholesteryl ester uptake from HDL particles captured by HDL-specific receptors or by an indirect route comprised of cholesteryl ester transfer to the apolipoprotein B lipoproteins via cholesteryl ester transfer protein followed by clearance of the recipient lipoproteins through the hepatic apolipoprotein B/E-receptors. Intracellular lipases subsequently de-esterify the cholesteryl ester to liberate cholesterol for further processing); physiological function (plasma enzyme lecithin:cholesterol acyltransferase is essential for the efficient transit of cholesterol through the plasma compartment. The enzyme facilitates the process of reverse-cholesterol transport by potentiating the migration of excess cholesterol from tissues throughout the body towards the liver hepatocytes. The hepatocytes guideexcess cholesterol and cholesterol-derived bile acids to the bile ducts for elimination)
Expression: persons with normal LCAT alleles are also reported to experience reductions in LCAT activity in conjunction with certain diseases including coronary artery disease, diabetes, kidney disease, rheumatoid arthritis, and anemia
Localisation: extracellular (the enzyme is secreted)
Source tissue: blood plasma (the enzyme circulates in plasma, predominantly in association with high-density lipoproteins)
pH optimum: 7.4 (assay at)
Temperature optimum: 37 °C (assay at)
Storage: -80°C, purified recombinant enzyme, 1-2 mg/ml protein in phosphate buffer with 10% glycerol, the enzyme retains full activity for at least 6 months and is stable to repeated freeze-thaw cycles
Cloning: gene lcat, stable recombinant expression in HEK-293Fcells
Purification: recombinant enzyme from HEK-293Fcells
Names used: LCAT; lecithin:cholesterol acyltransferase

Aguilar-Espinosa, S.L.; Mendoza-Espinosa, P.; Delgado-Coello, B.; Mas-Oliva, J. Lecithin cholesterol acyltransferase (LCAT) activity in the presence of Apo-AI-derived peptides exposed to disorder-order conformational transitions (2013), Biochem. Biophys. Res. Commun., 441, 469-475.
Organisms: Homo sapiens
Protein: LCAT (P04180) (gene lcat)
Natural substrates and products: phosphatidylcholine + a sterol -> 1-acylglycerophosphocholine + a sterol ester
Substrates and products: phosphatidylcholine + a sterol -> 1-acylglycerophosphocholine + a sterol ester (enzyme activities with apolipoprotein A-I and Apo AI-derived peptides DRV, KLL, and VLES, overview)
Activators (+): apolipoprotein A-I (association of Apo AI with HDLs activates LCAT activity, molecular mechanism, conformational changes in several exposed regions of Apo-AI might cause enzyyme LCAT activation. Apo AI-derived peptides display a disordered arrangement, with a strong tendency to adopt beta-sheet and random conformational structures as a function of concentration, but in the presence of lyso-C12-phosphocholine, maximal percentages of alpha-helical structures are observed); peptides, initially present in a disordered conformation, are able to sense the lipid environment provided by lipoproteins of plasma and following a disorder-to-order transition, change their conformation to an ordered alpha-helix
Specific activity: enzyme activities with apolipoprotein A-I and Apo AI-derived peptides DRV, KLL, and VLES, overview
pH optimum: 7.4 (assay at)
Temperature optimum: 37 °C (assay at)
Names used: LCAT; lecithin cholesterol acyltransferase

Pszenny, V.; Ehrenman, K.; Romano, J.D.; Kennard, A.; Schultz, A.; Roos, D.S.; Grigg, M.E.; Carruthers, V.B.; Coppens, I. A lipolytic lecithin:cholesterol acyltransferase secreted by Toxoplasma facilitates parasite replication and egress (2015), J. Biol. Chem., 291, 3725-3746.
Organisms: Toxoplasma gondii, Toxoplasma gondii ME49
Protein: TGME49_272420 (S8GJB1) (gene lcat) [Toxoplasma gondii, Toxoplasma gondii ME49]
Natural substrates and products: the enzyme from Toxoplasma gondii also shows phospholipase and hemolytic activity, recombinant TgLCAT has a dual enzymatic activity as a calcium-independent phospholipase A2 and a cholesterol transacyltransferase [Toxoplasma gondii, Toxoplasma gondii ME49]; phosphatidylcholine + a sterol -> 1-acylglycerophosphocholine + a sterol ester [Toxoplasma gondii, Toxoplasma gondii ME49]
Metals and ions: no effect by EDTA and excess calcium on enzyme activity [Toxoplasma gondii]
KM: 0.000026 mM for phosphatidylcholine (purified recombinant enzyme, pH 7.5, 37°C) [Toxoplasma gondii]
Specific activity: 0.00078 µmol/min/mg (purified recombinant enzyme, pH 7.5, 37°C) [Toxoplasma gondii]
Function: malfunction (Toxoplasma gondii lacking LCAT shows delayed egress whereas parasites overexpressing LCAT exit faster from host cells than parental parasites) [Toxoplasma gondii]; physiological function (the protozoan parasite Toxoplasma gondii develops within a parasitophorous vacuole in mammalian cells, where it scavenges cholesterol. When cholesterol is present in excess in its environment, the parasite expulses this lipid into the parasitophorous vacuole or esterifies it for storage in lipid bodies. The unique enzyme from Toxoplasma gondii is a homologue of mammalian lecithin:cholesterol acyltransferase (LCAT), a key enzyme that produces cholesteryl esters via transfer of acyl groups from phospholipids to the 3-OH of free cholesterol, leading to the removal of excess cholesterol from tissues) [Toxoplasma gondii]
Localisation: dense core granule (a secretory particle of the parasite, detected within the host cell in the lumen of the parasitophorous vacuole. The enzyme localizes in the matrix of the organelles or at the limiting membrane of dense granules. Localization of TgLCAT to the surface of axenic parasites) [Toxoplasma gondii]
Source tissue: the protozoan parasite Toxoplasma gondii develops within a parasitophorous vacuole in mammalian cells [Toxoplasma gondii]; tachyzoite [Toxoplasma gondii]
Variants: construction of enzyme knockout and overexpressing strains, the loss of TgLCAT expression leads to an egress defect, and its overexpression confers an egress advantage, phenotype, overview [Toxoplasma gondii]
Subunits: x * 92000, recombinant enzyme, SDS-PAGE [Toxoplasma gondii]
Molecular weight: 92000 Da (x * 92000, recombinant enzyme, SDS-PAGE) [Toxoplasma gondii]
pH optimum: 7.5 (assay at) [Toxoplasma gondii]
Temperature optimum: 37 °C (assay at) [Toxoplasma gondii]
Cloning: gene lcat, located on chromosome VIII, DNA and amino acid sequence determination and analyis, sequence comparisons and phylogenetic analysis, recombinant stable expression of HA- or YFP-tagged enzyme in Toxoplasma gondii, recombinant expression of His-tagged peptide TgLCAT(106-202) in Escherichia coli strain M15, recombinant expression in insect cells, using baculovirus transfection, and secretion to the culture medium [Toxoplasma gondii]
Purification: recombinant enzyme from Spodoptera frugiperda Sf21 cells by immunoaffinity chromatography, recombinant His-tagged peptide TgLCAT(106-202) from Escherichia coli strain M15 by nickel affinity chromatography [Toxoplasma gondii]
Names used: cholesterol transacyltransferase [Toxoplasma gondii]; TgLCAT [Toxoplasma gondii]

Gu, X.; Wu, Z.; Huang, Y.; Wagner, M.A.; Baleanu-Gogonea, C.; Mehl, R.A.; Buffa, J.A.; DiDonato, A.J.; Hazen, L.B.; Fox, P.L.; Gogonea, V.; Parks, J.S.; DiDonato, J.A.; Hazen, S.L. A systematic investigation of structure/function requirements for the apolipoprotein A-I - lecithin cholesterol acyltransferase interaction loop of HDL (2016), J. Biol. Chem., 291, 6386-6395.
Organisms: Homo sapiens
Protein: LCAT (P04180) (gene lcat)
Natural substrates and products: structure/function requirements for the apolipoprotein A-I and lecithin cholesterol acyltransferase interaction loop of HDL, binding studies with recombinant wild/type apoA-I and apoA-I mutants P165A, Y166A, Y166E, Y166F, Y166N, S167A, D168A, Y192F, and Y192L. Loss of LCAT activation caused by apoA-I Y166A or Y166F mutations is at least partially due to the weaker binding between LCAT and apoA-I within these rHDL. Both Vmax of Y166F and Y166A are 20% lower than that of wild-type apoA-I, and the apparent Km are about 2-6fold higher than wild-type. rHDL formed with either apoA-I Y192F or Y192L mutants show normal LCAT activity. Incubation of hLCAT with rHDL formed using the apoA-I mutants P165A, Y166A, Y166F, S167A and D168A all show significant decreases in LCAT activity of 40%-60% compared with the wild-type; phosphatidylcholine + cholesterol -> 1-acylglycerophosphocholine + cholesterol ester
Function: physiological function (the interaction of lecithin-cholesterol acyl transferase with apolipoprotein A-I plays a critical role in high-density lipoprotein HDL maturation. A highly solvent-exposed apoA-I loop domain (L159-L170) in nascent HDL, the socalled solar flare region, and proposed it serves as an lecithin-cholesterol acyl transferase docking site)
Variants: generation of human LCAT transgenic mice that are apoA-I deficient by breeding hLCATTg/Tg mice on C57Bl/6J background with apoA-I-/- mice on C57Bl/6J background, both over more than 10 generations
pH optimum: 7.4 (assay at)
Temperature optimum: 37 °C (assay at)
Cloning: gene lcat, recombinant expression of His-tagged wild-type and mutant enzymes in Escherichia coli strain BL21(DE3)pLysS, recombinant expression of the enzyme in apoI-deficient mice, recombinant expression in CHO cells
Purification: recombinant His-tagged wild-type and mutant enzymes from Escherichia coli strain BL21(DE3)pLysS by nickel affinity chromatography
Names used: LCAT; lecithin-cholesterol acyl transferase

La Marca, V.; Spagnuolo, M.S.; Cigliano, L.; Marasco, D.; Abrescia, P. The enzyme lecithin-cholesterol acyltransferase esterifies cerebrosterol and limits the toxic effect of this oxysterol on SH-SY5Y cells (2014), J. Neurochem., 130, 97-108.
Organisms: Homo sapiens
Protein: LCAT (P04180) (gene lcat)
Natural substrates and products: cholesterol and (24S)-hydroxycholesterol compete for enzyme activity; phosphatidylcholine + cerebrosterol -> 1-acylglycerophosphocholine + cerebrosteryl ester (i.e. (24S)-hydroxycholesterol); phosphatidylcholine + cholesterol -> 1-acylglycerophosphocholine + cholesteryl ester
Substrates and products: 1-palmitoyl-2-(6-[(7-nitro-2-1,3-benzoxadiazol-4-yl)amino]hexanoyl)-sn-glycero-3-phosphocholine + cerebrosterol -> 1-palmitoyl-sn-glycero-3-phosphocholine + cerebrosteryl-(6-[(7-nitro-2-1,3-benzoxadiazol-4-yl)amino]hexanoyl)-ester (i.e. 16:0-6:0 NBD-PC + (24S)-hydroxycholesterol)
Activators (+): apolipoprotein A-I (in proteoliposomes, that stimulate the enzyme activity); apolipoprotein E (in proteoliposomes, that stimulate the enzyme activity)
Function: physiological function (the enzyme lecithin-cholesterol acyltransferase esterifies cerebrosterol and limits the toxic effect of this oxysterol on SH-SY5Y cells. The enzyme, in the presence of the apolipoproteins, converts (24S)-hydroxycholesterol into esters restricted to the extracellular environment, thus preventing or limiting oxysterol-induced neurotoxic injuries to neurons in culture)
Source tissue: neuroblastoma cell; SH-SY5Y cell
Names used: lecithin-cholesterol acyltransferase

Glukhova, A.; Hinkovska-Galcheva, V.; Kelly, R.; Abe, A.; Shayman, J.A.; Tesmer, J.J. Structure and function of lysosomal phospholipase A2 and lecithin:cholesterol acyltransferase (2015), Nat. Commun., 6, 6250.
Organisms: Homo sapiens
Natural substrates and products: phosphatidylcholine + a sterol -> 1-acylglycerophosphocholine + a sterol ester
Function: evolution (lysosomal phospholipase A2 (LPLA2) and lecithin:cholesterol acyltransferase (LCAT) belong to a structurally uncharacterized family of key lipid-metabolizing enzymes responsible for lung surfactant catabolism and for reverse cholesterol transport, respectively. LCAT has a close structural relationship to LPLA2, construction of an LPLA2-based homology model corresponding to the catalytic, membrane binding and cap domains of LCAT, structure comparisons, overview. Lys202 in the alpha3 helix and Thr329 in the catalytic domain are invariant in LPLA2 and LCAT, but are conserved as hydrophobic residues in bacterial lipases. Although LPLA2 exhibits structural homology with bacterial lipases, their substrates are fundamentally different in that LPLA2 and LCAT hydrolyse glycerophospholipids, which contain polar, charged head groups, instead of triacylglycerol); malfunction (enzyme mutations and loss of enzyme activity are involved in several diseases, e.g. atherosclerosis and acute coronary syndrome)
Localisation: lysosome
Application: drug development (rational development of therapeutics to treat enzyme LCAT deficiency, atherosclerosis and acute coronary syndrome)
Names used: LCAT; lecithin:cholesterol acyltransferase

La Marca, V.; Maresca, B.; Spagnuolo, M.S.; Cigliano, L.; Dal Piaz, F.; Di Iorio, G.; Abrescia, P. Lecithin-cholesterol acyltransferase in brain: does oxidative stress influence the 24-hydroxycholesterol esterification? (2016), Neurosci. Res., 105, 19-27.
Organisms: Homo sapiens
Protein: LCAT (P04180) (gene lcat)
Natural substrates and products: phosphatidylcholine + a sterol -> 1-acylglycerophosphocholine + a sterol ester
Substrates and products: phosphatidylcholine + 24-hydroxycholesterol -> 1-acylglycerophosphocholine + a 24-hydroxycholesterol 3-O-acyl ester
Activators (+): apolipoprotein E
Inhibitors (-): Cu2+; H2O2; oxidative stress reduced LCAT activity in vitro
Function: malfunction (the level of 24-hydroxycholesterol esters is lower in cerebrospinal fluid of patients with amyotrophic lateral sclerosis compared to healthy subjects. Oxidative stress reduced LCAT activity in vitro); physiological function (since unesterified 24OH-C is neurotoxic in cell culture, the LCATactivity might be addressed to reduce the amount of this oxysterolfor neuron survival. Enhanced enzyme LCAT secretion from astrocytes might represent anadaptive response to the increase of non-esterified 24-hydroxycholesterol percentage, aimed to avoid the accumulation of this neurotoxic compound. The low degree of 24-hydroxycholesterol esterification in cerebrospinal fluid or plasma might reflect reduced activity of enzyme LCAT during neurodegeneration)
Localisation: extracellular (24-hydroxycholesterol effectively stimulates the enzyme secretion from astrocytoma cells in culture)
Source tissue: astrocyte; brain; cerebrospinal fluid; glioblastoma cell; SH-SY5Y cell; U-87MG cell
pH optimum: 7.4 (assay at)
Temperature optimum: 30 °C (assay at)
pI: 4.51-5.26 (isolectric focusing of 9 isozymes, the intensity of spot e (pI 4.86) is 3fold higher in amyotrophic lateral sclerosis compared to control)
Names used: LCAT; lecithin-cholesterol acyltransferase

Romanow, W.G.; Piper, D.E.; Fordstrom, P.; Thibault, S.; Zhou, M.; Walker, N.P. BacMam production of active recombinant lecithin-cholesterol acyltransferase: expression, purification and characterization (2016), Protein Expr. Purif., 105, 1-6.
Organisms: Homo sapiens
Protein: LCAT (P04180) (gene lcat)
Natural substrates and products: phosphatidylcholine + a sterol -> 1-acylglycerophosphocholine + a sterol ester
Function: evolution (LCAT is a member of the alpha/beta hydrolase family); physiological function (a key enzyme in the esterification of cholesterol and its subsequent incorporation into the core of high density lipoprotein (HDL) particles. The enzyme is also also involved in reverse cholesterol transport, the mechanism by which cholesterol is removed from peripheral cells and transported to the liver for excretion)
Localisation: extracellular (the enzyme is secreted)
Source tissue: blood plasma; liver (produced predominantly in the liver and secreted as a circulating protein into the serum)
Post-translational modification: glycoprotein (the enzyme is highly glycosylated with four potential N-linked glycosylation sites and two putative O-linked sites)
Variants: C31Y (site-directed mutagenesis, the mutation renders the enzyme more stable and active than the native form); removal of a proline rich region (residues 402 to 416) on the C-terminus
Molecular weight: 49000-62000 Da (recombinant enzyme, gel filtration)
Cloning: gene lcat, use of baculovirus as a transducing vector to express the C-or N-terminally His-tagged enzyme in insect cell line Sf9, and to transiently express tagged LCAT in human HEK-293 GnTI cells, deficient in N-acetylglucosaminyl transferase I and expression of the recombinant protein as a high-mannose glycoform (of the MAN9GlcNAc2 or MAN5GlcNAc2 types) suitable for deglycosylation by Endo H, which leaves a single N-acetyl glucosamine (GlcNAc) residue at the glycosylation sites, to avoid protein aggregation coccuring with fully deglycosylated protein. Or expression in HEK-293 6E cells. TEV or Factor Xa sites are introduced for tag cleavage. The enzyme is secreted. Method development and evaluation, overview
Purification: recombinant partially deglycosylated His-tagged enzyme from HEK-293 GnTI cells by nickel affinity chromatography to homogeneity
Application: drug development (a therapeutic that increases enzyme LCAT activity may promote reverse cholesterol transport and prove beneficial for the treatment of dyslipidaemia and atherosclerosis); medicine (a therapeutic that increases enzyme LCAT activity may promote reverse cholesterol transport and prove beneficial for the treatment of dyslipidaemia and atherosclerosis)
Names used: LCAT; lecithin-cholesterol acyltransferase

Spahr, C.; Kim, J.J.; Deng, S.; Kodama, P.; Xia, Z.; Tang, J.; Zhang, R.; Siu, S.; Nuanmanee, N.; Estes, B.; Stevens, J.; Zhou, M.; Lu, H.S. Recombinant human lecithin-cholesterol acyltransferase Fc fusion: analysis of N- and O-linked glycans and identification and elimination of a xylose-based O-linked tetrasaccharide core in the linker region (2013), Protein Sci., 22, 1739-1753.
Organisms: Homo sapiens
Protein: LCAT (P04180) (gene lcat)
Post-translational modification: glycoprotein (almost all of the N-linked glycans in human LCAT are fucosylated and sialylated. The predominant LCAT N-linked glycoforms are biantennary glycans, followed by triantennary sugars, whereas the level of tetraantennary glycans is much lower. Glycans at the Fc N-linked site exclusively contain typical asialobiantennary structures. Recombinant human lecithin-cholesterol acyltransferase Fc fusion chimeric protein is also confirmed to have mucin-type glycans attached at T407 and S409. When LCAT-Fc fusions are constructed using a G-S-G-G-G-G linker, an unexpected 1632 Da xylose-based glycosaminoglycan (GAG) tetrasaccharide core of Xyl-Gal-Gal-GlcA is attached to S418. Several minor intermediate species including Xyl, Xyl-Gal, Xyl-Gal-Gal, and a phosphorylated GAG core are also present. E416 (the C-terminus of LCAT) combined with the linker sequence is likely serving as a substrate for peptide O-xylosyltransferase)
Variants: construction of a recombinant human lecithin-cholesterol acyltransferase Fc fusion (huLCAT-Fc), a chimeric protein produced by fusing human Fc to the C-terminus of the human enzyme via a linker sequence. The huLCAT-Fc homodimer contains five N-linked glycosylation sites per monomer. The heterogeneity and site-specific distribution of the various glycans are examined using enzymatic digestion and LC-MS/MS, followed by automatic processing. Almost all of the N-linked glycans in human LCAT are fucosylated and sialylated. The predominant LCAT N-linked glycoforms are biantennary glycans, followed by triantennary sugars, whereas the level of tetraantennary glycans is much lower. Glycans at the Fc N-linked site exclusively contain typical asialobiantennary structures. HuLCAT-Fc is also confirmed to have mucin-type glycans attached at T407 and S409. When LCAT-Fc fusions are constructed using a G-S-G-G-G-G linker, an unexpected 1632 Da xylose-based glycosaminoglycan (GAG) tetrasaccharide core of Xyl-Gal-Gal-GlcA is attached to S418. Several minor intermediate species including Xyl, Xyl-Gal, Xyl-Gal-Gal, and a phosphorylated GAG core are also present. GAG incorporation can be eliminated through engineering by shifting the linker Ser residue downstream in the linker sequence
Names used: LCAT; lecithin-cholesterol acyltransferase

Fountoulakis, N.; Lioudaki, E.; Lygerou, D.; Dermitzaki, E.K.; Papakitsou, I.; Kounali, V.; Holleboom, A.G.; Stratigis, S.; Belogianni, C.; Syngelaki, P.; Stratakis, S.; Evangeliou, A.; Gakiopoulou, H.; Kuivenhoven, J.A.; Wevers, R.; Dafnis, E.; Stylianou, K. The P274S mutation of lecithin-cholesterol acyltransferase (LCAT) and its clinical manifestations in a large kindred (2019), Am. J. Kidney Dis., 74, 510-522 .
Organisms: Homo sapiens
Protein: LCAT (P04180)
Natural substrates and products: phosphatidylcholine + a sterol -> 1-acylglycerophosphocholine + a sterol ester
Substrates and products: phosphatidylcholine + cerebrosterol -> 1-acylglycerophosphocholine + cerebrosteryl ester; phosphatidylcholine + cholesterol -> 1-acylglycerophosphocholine + cholesteryl ester
Function: malfunction (homozygosity for loss-of-function mutations causes familial lecithin-cholesterol acyltransferase deficiency, characterized by corneal opacities, anemia, and renal involvement)
Source tissue: blood
Variants: P274S (the homozygous mutation causes familial lecithin-cholesterol acyltransferase deficiency with renal involvement)
Subunits: x * 67000, calculated from amino acid sequence
Names used: LCAT; lecithin-cholesterol acyltransferase

Ossoli, A.; Simonelli, S.; Varrenti, M.; Morici, N.; Oliva, F.; Stucchi, M.; Gomaraschi, M.; Strazzella, A.; Arnaboldi, L.; Thomas, M.J.; Sorci-Thomas, M.G.; Corsini, A.; Veglia, F.; Franceschini, G.; Karathanasis, S.K.; Calabresi, L. Recombinant LCAT (lecithin cholesterol acyltransferase) rescues defective HDL (high-density lipoprotein)-mediated endothelial protection in acute coronary syndrome (2019), Arterioscler. Thromb. Vasc. Biol., 39, 915-924 .
Organisms: Homo sapiens
Protein: LCAT (P04180)
Source tissue: heart
Application: medicine (the plasma concentration of the LCAT enzyme significantly decreases during ST-segment-elevation myocardial infarction (STEMI) with a parallel significant reduction in LCAT activity. High-density lipoprotein isolated from STEMI patients progressively lose the capacity to promote NO production by endothelial cells, and the reduction is related to decreased LCAT concentration. In vitro incubation of STEMI patients' plasma with recombinant LCAT restores high-density lipoprotein ability to promote endothelial NO production)
Names used: LCAT

Yokoyama, K.; Tani, S.; Matsuo, R.; Matsumoto, N. Association of lecithin-cholesterol acyltransferase activity and low-density lipoprotein heterogeneity with atherosclerotic cardiovascular disease risk a longitudinal pilot study (2018), BMC Cardiovasc. Disord., 18, 224 .
Organisms: Homo sapiens
Protein: LCAT (P04180)
Function: physiological function (increased enzyme activity is associated with increased formation of triglyceride-rich lipoproteins, leading to a reduction in the low-density lipoprotein-particle size in patients at a high risk for atherosclerotic cardiovascular disease)
Names used: LCAT; lecithin-cholesterol acyltransferase

Ama Moor, V.J.; Nya Biapa, P.C.; Nono Njinkio, B.L.; Moukette Moukette, B.; Sando, Z.; Kenfack, C.; Ateba, B.; Ngo Matip, M.E.; Pieme, C.A.; Ngogang, J. Hypolipidemic effect and activation of lecithin cholesterol acyl transferase (LCAT) by aqueous extract of Spirulina platensis during toxicological investigation (2017), BMC Nutr., 3, 25 .
Organisms: Rattus norvegicus
Protein: Lcat (P18424)
Expression: up-regulated (the enzyme activity increases after 28 days of administration with aqueous extract of Spirulina platensis (250 mg/kg))
Source tissue: blood plasma
Names used: LCAT; lecithin cholesterol acyl transferase

Manthei, K.A.; Patra, D.; Wilson, C.J.; Fawaz, M.V.; Piersimoni, L.; Shenkar, J.C.; Yuan, W.; Andrews, P.C.; Engen, J.R.; Schwendeman, A.; Ohi, M.D.; Tesmer, J.J.G. Structural analysis of lecithin cholesterol acyltransferase bound to high density lipoprotein particles (2020), Commun. Biol., 3, 28 .
Organisms: Homo sapiens
Protein: LCAT (P04180)
Function: physiological function (enzyme esterifies cholesterol in high density lipoprotein particles. LCAT preferentially binds to the edge of discoidal high density lipoprotein near the boundary between helix 5 and 6 of apolipoprotein ApoA-I creating a path from the lipid bilayer to the active site of LCAT. Results support for the anti-parallel double belt model of high density lipoprotein, with LCAT binding preferentially to the helix 4/6 region)

Nass, K.J.; van den Berg, E.H.; Gruppen, E.G.; Dullaart, R.P.F. Plasma lecithin cholesterol acyltransferase and phospholipid transfer protein activity independently associate with nonalcoholic fatty liver disease (2018), Eur. J. Clin. Invest., 48, e12988 .
Organisms: Homo sapiens
Protein: LCAT (P04180)
Application: medicine (LCAT activity and phospholipid transfer protein PLTP activity are positively related to various obesity measures and homoeostasis model assessment. LCAT activity is associated with an fatty liver index FLI above 60, independent of type 2 diabetes and metabolic syndrome, the waist/hip ratio, or homoeostasis model assessment. PLTP activity is also associated with an FLI above 60 independent of these variables)